Regulon: SO1758 regulon
Species: Shewanella sp MR-4
Database: RegPrecise 3
Regulator family: [Other]
Regulator locus tag: Shewmr4_2538
Regulog: SO1758 - Shewanellaceae
Regulator type: Transcription factor
Regulation mode: repressor
Size: 1 genes in 1 operons
Method: comparative genomics reconstruction; positions are relative to the first gene's start codon

Regulated operons:
Operon SO1756
  Site: ACTGACATGATGTTGTCAGT at -110 (score 6.7)
  SO1756 (Shewmr4_2540): Glyoxalase family protein
